Reaction: UDPglucuronate + 4-Methylumbelliferone <-> UDP + 4-Methylumbelliferone glucuronide (SABIO-RK)
MetaNetX Reaction: MNXR129421

Homo sapiens: glucuronosyltransferase (EC 2.4.1.17).
  - UDPglucuronate + 4-Methylumbelliferone => 4-Methylumbelliferone glucuronide + UDP; rate law Michaelis-Menten; recombinant; pH 7.4, 37 °C; Km(4-Methylumbelliferone) 0.0001687 M, concentration(unknown compound) 0.75 mg/ml, concentration(UDPglucuronate) 0.005 M, concentration(4-Methylumbelliferone) 1e-05 to 0.002 M, Vmax 1.35e-08 mol s^-1 g^-1, Vmax/Km(4-Methylumbelliferone) 80 l g^-1 s^-1
  - UDPglucuronate + 4-Methylumbelliferone => 4-Methylumbelliferone glucuronide + UDP; rate law Michaelis-Menten; recombinant; pH 7.4, 37 °C; Km(UDPglucuronate) 0.0001102 M, concentration(4-Methylumbelliferone) 0.001 M, Vmax/Km(UDPglucuronate) 115 l g^-1 s^-1, concentration(unknown compound) 0.75 mg/ml, concentration(UDPglucuronate) 2.5e-05 to 0.005 M, Vmax 1.267e-08 mol s^-1 g^-1
Homo sapiens: glucuronosyltransferase (EC 2.4.1.17), UGT1A9 (O60656). Source: Human udp-glucuronosyltransferases: isoform selectivity and kinetics of 4-methylumbelliferone and 1-naphthol glucuronidation, effects of organic solvents, and inhibition by diclofenac and probenecid (PMID 15039294).
  - UDPglucuronate + 4-Methylumbelliferone => 4-Methylumbelliferone glucuronide + UDP; rate law Substrate inhibition; recombinant; pH 7.4, 37 °C; concentration(4-Methylumbelliferone) 1e-06 to 6e-05 M, concentration(unknown compound) 0.025 mg/ml, Km(4-Methylumbelliferone) 8e-06 ± 6e-07 M, Vmax 1.503e-07 ± 6.067e-09 mol s^-1 g^-1, Ki(4-Methylumbelliferone) 0.000226 ± 5.3e-05 M, concentration(UDPglucuronate) 0.005 M
  - 4-Methylumbelliferone + UDPglucuronate => 4-Methylumbelliferone glucuronide + UDP; inhibited by Diclofenac; rate law Competitive inhibition; recombinant; pH 7.4, 37 °C; Vmax 1.503e-07 ± 6.067e-09 mol s^-1 g^-1, concentration(4-Methylumbelliferone) 1e-06 to 6e-05 M, Ki(Diclofenac) 1.1e-05 ± 1e-06 M, concentration(UDPglucuronate) 0.005 M, Km(4-Methylumbelliferone) 8e-06 ± 6e-07 M, concentration(Diclofenac) 0 to 0.0005 M
  - UDPglucuronate + 4-Methylumbelliferone => 4-Methylumbelliferone glucuronide + UDP; inhibited by Probenecid; rate law Competitive inhibition; recombinant; pH 7.4, 37 °C; concentration(Probenecid) 0 to 0.002 M, concentration(4-Methylumbelliferone) 1e-06 to 6e-05 M, concentration(UDPglucuronate) 0.005 M, Vmax 1.503e-07 ± 6.067e-09 mol s^-1 g^-1, Ki(Probenecid) 0.002452 ± 0.000101 M, Km(4-Methylumbelliferone) 8e-06 ± 6e-07 M
  - UDPglucuronate + 4-Methylumbelliferone => UDP + 4-Methylumbelliferone glucuronide
Homo sapiens: glucuronosyltransferase (EC 2.4.1.17), UGT1A9 (O60656). Source: Rapid simultaneous determination of metabolic clearance of multiple compounds catalyzed in vitro by recombinant human UDP-glucuronosyltransferases (PMID 15866534).
  - 4-Methylumbelliferone + UDPglucuronate => 4-Methylumbelliferone glucuronide + UDP; tissue liver; rate law Michaelis-Menten; recombinant; pH 7.4, 37 °C; Vmax/Km(4-Methylumbelliferone) 0.001283 l g^-1 s^-1, concentration(4-Methylumbelliferone) 9e-06 to 9e-05 M, Vmax 2.313e-08 mol s^-1 g^-1, concentration(UDPglucuronate) 0.001 M, concentration(unknown compound) 0.004 to 0.2 mg/ml, Km(4-Methylumbelliferone) 1.8e-05 M
Homo sapiens: glucuronosyltransferase (EC 2.4.1.17), UGT2B17 (O75795). Source: Human udp-glucuronosyltransferases: isoform selectivity and kinetics of 4-methylumbelliferone and 1-naphthol glucuronidation, effects of organic solvents, and inhibition by diclofenac and probenecid (PMID 15039294).
  - UDPglucuronate + 4-Methylumbelliferone => UDP + 4-Methylumbelliferone glucuronide; rate law Substrate inhibition; recombinant; pH 7.4, 37 °C; concentration(4-Methylumbelliferone) 0.0002 to 0.0025 M, concentration(unknown compound) 0.5 mg/ml, Ki(4-Methylumbelliferone) 0.000326 ± 4.8e-05 M, concentration(UDPglucuronate) 0.005 M, Vmax 8.333e-10 ± 1e-10 mol s^-1 g^-1, Km(4-Methylumbelliferone) 0.004204 ± 0.000559 M
Homo sapiens: glucuronosyltransferase (EC 2.4.1.17), UGT2B7 (P16662). Source: Human udp-glucuronosyltransferases: isoform selectivity and kinetics of 4-methylumbelliferone and 1-naphthol glucuronidation, effects of organic solvents, and inhibition by diclofenac and probenecid (PMID 15039294).
  - UDPglucuronate + 4-Methylumbelliferone => 4-Methylumbelliferone glucuronide + UDP; rate law Hill Cooperativity; recombinant; pH 7.4, 37 °C; concentration(unknown compound) 0.25 mg/ml, Vmax 2.8e-09 ± 8.333e-11 mol s^-1 g^-1, concentration(4-Methylumbelliferone) 5e-05 to 0.0015 M, concentration(UDPglucuronate) 0.005 M, Hill coefficient(4-Methylumbelliferone) 1.9 ± 0.1, S_half(4-Methylumbelliferone) 0.000335 ± 8e-06 M
  - 4-Methylumbelliferone + UDPglucuronate => UDP + 4-Methylumbelliferone glucuronide
Homo sapiens: glucuronosyltransferase (EC 2.4.1.17), UGT1A6 (P19224). Source: Human udp-glucuronosyltransferases: isoform selectivity and kinetics of 4-methylumbelliferone and 1-naphthol glucuronidation, effects of organic solvents, and inhibition by diclofenac and probenecid (PMID 15039294).
  - 4-Methylumbelliferone + UDPglucuronate => 4-Methylumbelliferone glucuronide + UDP; rate law Michaelis-Menten; recombinant; pH 7.4, 37 °C; Vmax 2.398e-06 ± 2.855e-08 mol s^-1 g^-1, concentration(4-Methylumbelliferone) 1e-05 to 0.0006 M, concentration(UDPglucuronate) 0.005 M, Km(4-Methylumbelliferone) 0.000109 ± 3.7e-06 M, concentration(unknown compound) 0.0025 mg/ml
  - UDPglucuronate + 4-Methylumbelliferone => UDP + 4-Methylumbelliferone glucuronide; inhibited by Diclofenac; rate law Competitive inhibition; recombinant; pH 7.4, 37 °C; Vmax 2.398e-06 ± 2.855e-08 mol s^-1 g^-1, Km(4-Methylumbelliferone) 0.000109 ± 3.7e-06 M, concentration(Diclofenac) 0 to 0.0005 M, Ki(Diclofenac) 6e-05 ± 1e-07 M, concentration(4-Methylumbelliferone) 1e-05 to 0.0006 M, concentration(UDPglucuronate) 0.005 M
  - UDPglucuronate + 4-Methylumbelliferone => UDP + 4-Methylumbelliferone glucuronide; inhibited by Probenecid; rate law Noncompetitive inhibition; recombinant; pH 7.4, 37 °C; concentration(Probenecid) 0 to 0.002 M, Ki(Probenecid) 0.00279 ± 0.0002 M, Vmax 2.398e-06 ± 2.855e-08 mol s^-1 g^-1, Km(4-Methylumbelliferone) 0.000109 ± 3.7e-06 M, concentration(4-Methylumbelliferone) 1e-05 to 0.0006 M, concentration(UDPglucuronate) 0.005 M
Homo sapiens: glucuronosyltransferase (EC 2.4.1.17), UGT1A6 (P19224). Source: Rapid simultaneous determination of metabolic clearance of multiple compounds catalyzed in vitro by recombinant human UDP-glucuronosyltransferases (PMID 15866534).
  - UDPglucuronate + 4-Methylumbelliferone => 4-Methylumbelliferone glucuronide + UDP; tissue liver; rate law Michaelis-Menten; recombinant; pH 7.4, 37 °C; concentration(unknown compound) 0.004 to 0.2 mg/ml, Vmax/Km(4-Methylumbelliferone) 0.0008333 l g^-1 s^-1, concentration(4-Methylumbelliferone) 7.85e-05 to 0.000785 M, Vmax 1.312e-07 mol s^-1 g^-1, concentration(UDPglucuronate) 0.001 M, Km(4-Methylumbelliferone) 0.000157 M
Homo sapiens: glucuronosyltransferase (EC 2.4.1.17), UGT1A6 (P19224). Source: The human UDP-glucuronosyltransferase: identification of key residues within the nucleotide-sugar binding site (PMID 17578897).
  - 4-Methylumbelliferone + UDPglucuronate => UDP + 4-Methylumbelliferone glucuronide; tissue liver; rate law Michaelis-Menten; recombinant; pH 7.4, 37 °C; Vmax 1.307e-07 ± 8.167e-09 mol s^-1 g^-1, Km(4-Methylumbelliferone) 0.00017 ± 1.1e-05 M, concentration(UDPglucuronate) 0.005 M, concentration(4-Methylumbelliferone) 1e-05 to 0.0015 M, concentration(unknown compound) 0.036 to 1 mg/ml
  - 4-Methylumbelliferone + UDPglucuronate => 4-Methylumbelliferone glucuronide + UDP; tissue liver
  - UDPglucuronate + 4-Methylumbelliferone => UDP + 4-Methylumbelliferone glucuronide; tissue liver
Homo sapiens: glucuronosyltransferase (EC 2.4.1.17), UGT1A6 (P19224). Source: Influence of mutations associated with Gilbert and Crigler-Najjar type II syndromes on the glucuronidation kinetics of bilirubin and other UDP-glucuronosyltransferase 1A substrates (PMID 18004206).
  - UDPglucuronate + 4-Methylumbelliferone => UDP + 4-Methylumbelliferone glucuronide; rate law Michaelis-Menten; recombinant; pH 7.4, 37 °C; concentration(UDPglucuronate) 0.005 M, concentration(4-Methylumbelliferone) 5e-06 to 0.0004 M, Vmax 1.904e-06 ± 2.712e-08 mol s^-1 g^-1, concentration(unknown compound) 0.0025 mg/ml, Vmax/Km(4-Methylumbelliferone) 0.028 l g^-1 s^-1, Km(4-Methylumbelliferone) 6.8e-05 ± 2.7e-06 M
  - 4-Methylumbelliferone + UDPglucuronate => UDP + 4-Methylumbelliferone glucuronide
Homo sapiens: glucuronosyltransferase (EC 2.4.1.17), UGT1A1 (P22309). Source: Human udp-glucuronosyltransferases: isoform selectivity and kinetics of 4-methylumbelliferone and 1-naphthol glucuronidation, effects of organic solvents, and inhibition by diclofenac and probenecid (PMID 15039294).
  - UDPglucuronate + 4-Methylumbelliferone => UDP + 4-Methylumbelliferone glucuronide; rate law Michaelis-Menten; recombinant; pH 7.4, 37 °C; concentration(4-Methylumbelliferone) 2e-05 to 0.00075 M, concentration(UDPglucuronate) 0.005 M, Km(4-Methylumbelliferone) 0.000113 ± 3e-06 M, concentration(unknown compound) 0.3333 mg/ml, Vmax 5.133e-09 ± 2.667e-10 mol s^-1 g^-1
  - 4-Methylumbelliferone + UDPglucuronate => UDP + 4-Methylumbelliferone glucuronide; inhibited by Diclofenac; rate law Competitive inhibition; recombinant; pH 7.4, 37 °C; concentration(4-Methylumbelliferone) 2e-05 to 0.00075 M, Ki(Diclofenac) 5.2e-05 ± 2e-06 M, Km(4-Methylumbelliferone) 0.000113 ± 3e-06 M, concentration(Diclofenac) 0 to 0.0005 M, concentration(UDPglucuronate) 0.005 M, Vmax 5.133e-09 ± 2.667e-10 mol s^-1 g^-1
  - UDPglucuronate + 4-Methylumbelliferone => 4-Methylumbelliferone glucuronide + UDP; inhibited by Probenecid; rate law Competitive inhibition; recombinant; pH 7.4, 37 °C; Km(4-Methylumbelliferone) 0.000113 ± 3e-06 M, concentration(4-Methylumbelliferone) 2e-05 to 0.00075 M, concentration(UDPglucuronate) 0.005 M, concentration(Probenecid) 0 to 0.002 M, Ki(Probenecid) 0.000221 ± 1e-06 M, Vmax 5.133e-09 ± 2.667e-10 mol s^-1 g^-1
Homo sapiens: glucuronosyltransferase (EC 2.4.1.17), UGT1A1 (P22309). Source: Rapid simultaneous determination of metabolic clearance of multiple compounds catalyzed in vitro by recombinant human UDP-glucuronosyltransferases (PMID 15866534).
  - UDPglucuronate + 4-Methylumbelliferone => UDP + 4-Methylumbelliferone glucuronide; tissue liver; rate law Michaelis-Menten; recombinant; pH 7.4, 37 °C; concentration(unknown compound) 0.004 to 0.2 mg/ml, Vmax/Km(4-Methylumbelliferone) 6.667e-05 l g^-1 s^-1, concentration(4-Methylumbelliferone) 5.75e-05 to 0.000575 M, Vmax 7.65e-09 mol s^-1 g^-1, concentration(UDPglucuronate) 0.001 M, Km(4-Methylumbelliferone) 0.000115 M
Homo sapiens: glucuronosyltransferase (EC 2.4.1.17), UGT1A1 (P22309). Source: Influence of mutations associated with Gilbert and Crigler-Najjar type II syndromes on the glucuronidation kinetics of bilirubin and other UDP-glucuronosyltransferase 1A substrates (PMID 18004206).
  - 4-Methylumbelliferone + UDPglucuronate => 4-Methylumbelliferone glucuronide + UDP; rate law Michaelis-Menten; recombinant; pH 7.4, 37 °C; concentration(unknown compound) 0.5 mg/ml, Km(4-Methylumbelliferone) 7e-05 ± 8e-07 M, concentration(4-Methylumbelliferone) 2e-05 to 0.0008 M, Vmax 4.25e-09 ± 1.5e-11 mol s^-1 g^-1, Vmax/Km(4-Methylumbelliferone) 6e-05 l g^-1 s^-1
  - 4-Methylumbelliferone + UDPglucuronate => 4-Methylumbelliferone glucuronide + UDP
  - UDPglucuronate + 4-Methylumbelliferone => 4-Methylumbelliferone glucuronide + UDP
Homo sapiens: glucuronosyltransferase (EC 2.4.1.17), UGT1A1 (P22309). Source: Comparison of the inhibition potential of parthenolide and micheliolide on various UDP-glucuronosyltransferase isoforms (PMID 30484368).
  - 4-Methylumbelliferone + UDPglucuronate => UDP + 4-Methylumbelliferone glucuronide; inhibited by Parthenolide; rate law Noncompetitive inhibition; recombinant; pH 7.4, 37 °C; concentration(UDPglucuronate) 0.005 M, Ki(Parthenolide) 1.21e-05 M, concentration(Parthenolide) 5e-07 to 0.0001 M, IC50(Parthenolide) 6.436e-05 M, concentration(4-Methylumbelliferone) 5e-05 to 0.0005 M, concentration(unknown compound) 0.125 mg/ml
Homo sapiens: glucuronosyltransferase (EC 2.4.1.17), UGT1A3 (P35503). Source: Human udp-glucuronosyltransferases: isoform selectivity and kinetics of 4-methylumbelliferone and 1-naphthol glucuronidation, effects of organic solvents, and inhibition by diclofenac and probenecid (PMID 15039294).
  - UDPglucuronate + 4-Methylumbelliferone => UDP + 4-Methylumbelliferone glucuronide; rate law Substrate inhibition; recombinant; pH 7.4, 37 °C; concentration(unknown compound) 0.1666 mg/ml, concentration(4-Methylumbelliferone) 2e-05 to 0.002 M, concentration(UDPglucuronate) 0.005 M, Ki(4-Methylumbelliferone) 0.000741 ± 5.5e-05 M, Km(4-Methylumbelliferone) 0.001159 ± 7.5e-05 M, Vmax 2.108e-08 ± 8.5e-10 mol s^-1 g^-1
  - 4-Methylumbelliferone + UDPglucuronate => UDP + 4-Methylumbelliferone glucuronide
Homo sapiens: glucuronosyltransferase (EC 2.4.1.17), UGT1A3 (P35503). Source: Rapid simultaneous determination of metabolic clearance of multiple compounds catalyzed in vitro by recombinant human UDP-glucuronosyltransferases (PMID 15866534).
  - UDPglucuronate + 4-Methylumbelliferone => UDP + 4-Methylumbelliferone glucuronide; tissue liver; rate law Michaelis-Menten; recombinant; pH 7.4, 37 °C; Vmax/Km(4-Methylumbelliferone) 5e-05 l g^-1 s^-1, concentration(UDPglucuronate) 0.001 M, concentration(unknown compound) 0.004 to 0.2 mg/ml, concentration(4-Methylumbelliferone) 0.0001675 to 0.001675 M, Vmax 1.648e-08 mol s^-1 g^-1, Km(4-Methylumbelliferone) 0.000335 M
Homo sapiens: glucuronosyltransferase (EC 2.4.1.17), UGT1A3 (P35503). Source: Influence of mutations associated with Gilbert and Crigler-Najjar type II syndromes on the glucuronidation kinetics of bilirubin and other UDP-glucuronosyltransferase 1A substrates (PMID 18004206).
  - UDPglucuronate + 4-Methylumbelliferone => UDP + 4-Methylumbelliferone glucuronide
  - 4-Methylumbelliferone + UDPglucuronate => UDP + 4-Methylumbelliferone glucuronide; rate law Allosteric feedback inhibition; recombinant; pH 7.4, 37 °C; concentration(UDPglucuronate) 0.005 M, Vmax 1.112e-08 ± 5.667e-10 mol s^-1 g^-1, concentration(unknown compound) 0.25 mg/ml, Km(4-Methylumbelliferone) 0.000864 ± 5.8e-05 M, Vmax/Km(4-Methylumbelliferone) 1.283e-05 l g^-1 s^-1, Ki(4-Methylumbelliferone) 1606 ± 166, concentration(4-Methylumbelliferone) 2e-05 to 0.0015 M
Homo sapiens: glucuronosyltransferase (EC 2.4.1.17), UGT2B15 (P54855). Source: Human udp-glucuronosyltransferases: isoform selectivity and kinetics of 4-methylumbelliferone and 1-naphthol glucuronidation, effects of organic solvents, and inhibition by diclofenac and probenecid (PMID 15039294).
  - 4-Methylumbelliferone + UDPglucuronate => 4-Methylumbelliferone glucuronide + UDP; rate law Substrate inhibition; recombinant; pH 7.4, 37 °C; concentration(unknown compound) 0.8333 mg/ml, Vmax 4.333e-10 ± 3.333e-11 mol s^-1 g^-1, Ki(4-Methylumbelliferone) 0.001744 ± 0.000384 M, Km(4-Methylumbelliferone) 0.000253 ± 4.6e-05 M, concentration(4-Methylumbelliferone) 5e-05 to 0.0015 M, concentration(UDPglucuronate) 0.005 M
  - UDPglucuronate + 4-Methylumbelliferone => UDP + 4-Methylumbelliferone glucuronide
Homo sapiens: glucuronosyltransferase (EC 2.4.1.17), UGT2B15 (P54855). Source: Rapid simultaneous determination of metabolic clearance of multiple compounds catalyzed in vitro by recombinant human UDP-glucuronosyltransferases (PMID 15866534).
  - UDPglucuronate + 4-Methylumbelliferone => UDP + 4-Methylumbelliferone glucuronide; tissue liver; rate law Michaelis-Menten; recombinant; pH 7.4, 37 °C; Vmax/Km(4-Methylumbelliferone) 4.5e-06 l g^-1 s^-1, Km(4-Methylumbelliferone) 0.000149 M, concentration(UDPglucuronate) 0.001 M, concentration(unknown compound) 0.004 to 0.2 mg/ml, Vmax 6.667e-10 mol s^-1 g^-1, concentration(4-Methylumbelliferone) 7.45e-05 to 0.000745 M
Homo sapiens: glucuronosyltransferase (EC 2.4.1.17), UGT1A7 (Q9HAW7). Source: Human udp-glucuronosyltransferases: isoform selectivity and kinetics of 4-methylumbelliferone and 1-naphthol glucuronidation, effects of organic solvents, and inhibition by diclofenac and probenecid (PMID 15039294).
  - UDPglucuronate + 4-Methylumbelliferone => 4-Methylumbelliferone glucuronide + UDP; rate law Michaelis-Menten; recombinant; pH 7.4, 37 °C; concentration(UDPglucuronate) 0.005 M, Vmax 6.006e-07 ± 1.35e-08 mol s^-1 g^-1, Km(4-Methylumbelliferone) 1.4e-05 ± 1.2e-06 M, concentration(unknown compound) 0.0083 mg/ml, concentration(4-Methylumbelliferone) 1e-06 to 0.0001 M
  - UDPglucuronate + 4-Methylumbelliferone => UDP + 4-Methylumbelliferone glucuronide; inhibited by Diclofenac; rate law Competitive inhibition; recombinant; pH 7.4, 37 °C; concentration(UDPglucuronate) 0.005 M, Ki(Diclofenac) 1.9e-05 ± 2e-06 M, concentration(Diclofenac) 0 to 0.0005 M, Vmax 6.006e-07 ± 1.35e-08 mol s^-1 g^-1, Km(4-Methylumbelliferone) 1.4e-05 ± 1.2e-06 M, concentration(4-Methylumbelliferone) 1e-06 to 0.0001 M
  - 4-Methylumbelliferone + UDPglucuronate => 4-Methylumbelliferone glucuronide + UDP; inhibited by Probenecid; rate law Competitive inhibition; recombinant; pH 7.4, 37 °C; Km(4-Methylumbelliferone) 1.4e-05 ± 1.2e-06 M, concentration(Probenecid) 0 to 0.002 M, concentration(UDPglucuronate) 0.005 M, Vmax 6.006e-07 ± 1.35e-08 mol s^-1 g^-1, Ki(Probenecid) 9.6e-05 ± 8e-06 M, concentration(4-Methylumbelliferone) 1e-06 to 0.0001 M
Homo sapiens: glucuronosyltransferase (EC 2.4.1.17), UGT1A10 (Q9HAW8). Source: Human udp-glucuronosyltransferases: isoform selectivity and kinetics of 4-methylumbelliferone and 1-naphthol glucuronidation, effects of organic solvents, and inhibition by diclofenac and probenecid (PMID 15039294).
  - 4-Methylumbelliferone + UDPglucuronate => UDP + 4-Methylumbelliferone glucuronide; rate law Michaelis-Menten; recombinant; pH 7.4, 37 °C; Km(4-Methylumbelliferone) 3.1e-05 ± 2e-06 M, concentration(UDPglucuronate) 0.005 M, concentration(unknown compound) 0.0208 mg/ml, concentration(4-Methylumbelliferone) 5e-06 to 0.00014 M, Vmax 2.281e-07 ± 5e-09 mol s^-1 g^-1
  - 4-Methylumbelliferone + UDPglucuronate => UDP + 4-Methylumbelliferone glucuronide; inhibited by Diclofenac; rate law Competitive inhibition; recombinant; pH 7.4, 37 °C; concentration(Diclofenac) 0 to 0.0005 M, Vmax 2.281e-07 ± 5e-09 mol s^-1 g^-1, Ki(Diclofenac) 2.8e-05 ± 1e-06 M, Km(4-Methylumbelliferone) 3.1e-05 ± 2e-06 M, concentration(4-Methylumbelliferone) 5e-06 to 0.00014 M, concentration(UDPglucuronate) 0.005 M
  - UDPglucuronate + 4-Methylumbelliferone => UDP + 4-Methylumbelliferone glucuronide; inhibited by Probenecid; rate law Competitive inhibition; recombinant; pH 7.4, 37 °C; concentration(Probenecid) 0 to 0.002 M, Vmax 2.281e-07 ± 5e-09 mol s^-1 g^-1, Ki(Probenecid) 0.000231 ± 1.3e-05 M, Km(4-Methylumbelliferone) 3.1e-05 ± 2e-06 M, concentration(4-Methylumbelliferone) 5e-06 to 0.00014 M, concentration(UDPglucuronate) 0.005 M
Homo sapiens: glucuronosyltransferase (EC 2.4.1.17), UGT1A10 (Q9HAW8). Source: Influence of mutations associated with Gilbert and Crigler-Najjar type II syndromes on the glucuronidation kinetics of bilirubin and other UDP-glucuronosyltransferase 1A substrates (PMID 18004206).
  - UDPglucuronate + 4-Methylumbelliferone => 4-Methylumbelliferone glucuronide + UDP; rate law Michaelis-Menten; recombinant; pH 7.4, 37 °C; concentration(UDPglucuronate) 0.005 M, concentration(4-Methylumbelliferone) 5e-06 to 0.0006 M, concentration(unknown compound) 0.021 mg/ml, Vmax 2.434e-07 ± 6.417e-09 mol s^-1 g^-1, Vmax/Km(4-Methylumbelliferone) 0.00785 l g^-1 s^-1, Km(4-Methylumbelliferone) 3.1e-05 ± 1e-06 M
Homo sapiens: glucuronosyltransferase (EC 2.4.1.17), UGT1A8 (Q9HAW9). Source: Human udp-glucuronosyltransferases: isoform selectivity and kinetics of 4-methylumbelliferone and 1-naphthol glucuronidation, effects of organic solvents, and inhibition by diclofenac and probenecid (PMID 15039294).
  - UDPglucuronate + 4-Methylumbelliferone => 4-Methylumbelliferone glucuronide + UDP; rate law Substrate inhibition; recombinant; pH 7.4, 37 °C; Ki(4-Methylumbelliferone) 0.001263 ± 0.000146 M, Km(4-Methylumbelliferone) 0.00073 ± 6.7e-05 M, concentration(4-Methylumbelliferone) 2e-05 to 0.002 M, concentration(UDPglucuronate) 0.005 M, Vmax 1.535e-07 ± 1.005e-08 mol s^-1 g^-1, concentration(unknown compound) 0.05 mg/ml
  - 4-Methylumbelliferone + UDPglucuronate => UDP + 4-Methylumbelliferone glucuronide